Relations of Homo sapiens EMILIN3 in Comparative Toxicogenomics Database, through Pathway Commons
Gene-to-gene relations here were derived automatically, often by joining two papers through a shared chemical. They need not mean that one gene acts on the other.

EMILIN3 has its expression controlled by NOG [PMID 27188386].
EMILIN3 is affected by 2,3,7,8-tetrachlorodibenzodioxine [PMID 15328365, 21632981]; N(alpha)-methyl-L-tryptophan [PMID 31054353]; benzo[a]pyrene [PMID 21632981, 27901495]; bis(2-ethylhexyl) phthalate [PMID 31163220]; cisplatin [PMID 27392435]; cyclosporin A [PMID 20106945]; disodium selenite [PMID 18175754]; dorsomorphin [PMID 27188386]; ethylparaben [PMID 37690743]; iron dichloride [PMID 35984750]; leflunomide [PMID 28988120]; nickel atom [PMID 24768652]; panobinostat [PMID 26272509, 27188386]; paracetamol [PMID 29067470]; phenylmercury acetate [PMID 26272509, 27188386]; sodium arsenite [PMID 34032870]; trichostatin A [PMID 24935251]; valproic acid [PMID 25979313, 29154799]; vorinostat [PMID 27188386].